Data on one enzyme class from the literature (BRENDA)

Natural substrates and products:
- ADP-L-glycero-beta-D-manno-heptose + alpha-L-glycero-D-manno-heptosyl-(1->3)-((4-O-phospho)-alpha-L-glycero-D-manno-heptosyl-(1->5))-[(3-deoxy-alpha-D-manno-oct-2-ulopyranosylonate)-(2->4)]-(3-deoxy-alpha-D-manno-oct-2-ulopyranosylonate)-(2->6)-2-deoxy-3-O-[(3R)-3-(tetradecanoyloxy)tetradecanoyl]-2-[[(3R)-3-(dodecanoyloxy)tetradecanoyl]amino]-4-O-phospho-beta-D-glucopyranosyl-(1->6)-2-deoxy-3-O-[(3R)-3-hydroxytetradecanoyl]-2-[[(3R)-3-hydroxytetradecanoyl]amino]-1-O-phosphono-alpha-D-glucopyranose => ADP + alpha-L-glycero-D-manno-heptosyl-(1->7)-alpha-L-glycero-D-manno-heptosyl-(1->3)-((4-O-phospho)-alpha-L-glycero-D-manno-heptosyl-(1->5))-[(3-deoxy-alpha-D-manno-oct-2-ulopyranosylonate)-(2->4)]-(3-deoxy-alpha-D-manno-oct-2-ulopyranosylonate)-(2->6)-2-deoxy-3-O-[(3R)-3-(tetradecanoyloxy)tetradecanoyl]-2-[[(3R)-3-(dodecanoyloxy)tetradecanoyl]amino]-4-O-phospho-beta-D-glucopyranosyl-(1->6)-2-deoxy-3-O-[(3R)-3-hydroxytetradecanoyl]-2-[[(3R)-3-hydroxytetradecanoyl]amino]-1-O-phosphono-alpha-D-glucopyranose (i.e. alpha-Kdo-(2->4)-[alpha-Hep-(1->3)-alpha-(4-O-phospho)-Hep-(1->5)]-alpha-Kdo-(2->6)-lipid A); Escherichia coli [Mudapaka 2015]

Substrates and products:
- ADP-L-glycero-beta-D-manno-heptose + alpha-L-glycero-D-manno-heptosyl-(1->3)-((4-O-phospho)-alpha-L-glycero-D-manno-heptosyl-(1->5))-[(3-deoxy-alpha-D-manno-oct-2-ulopyranosylonate)-(2->4)]-(3-deoxy-alpha-D-manno-oct-2-ulopyranosylonate)-(2->6)-2-deoxy-2-[[(3R)-3-(hydroxy)tetradecanoyl]amino]-4-O-phospho-beta-D-glucopyranosyl-(1->6)-2-deoxy-2-[[(3R)-3-hydroxytetradecanoyl]amino]-1-O-phosphono-alpha-D-glucopyranose => ADP + alpha-L-glycero-D-manno-heptosyl-(1->7)-alpha-L-glycero-D-manno-heptosyl-(1->3)-((4-O-phospho)-alpha-L-glycero-D-manno-heptosyl-(1->5))-[(3-deoxy-alpha-D-manno-oct-2-ulopyranosylonate)-(2->4)]-(3-deoxy-alpha-D-manno-oct-2-ulopyranosylonate)-(2->6)-2-deoxy-2-[[(3R)-3-(hydroxy)tetradecanoyl]amino]-4-O-phospho-beta-D-glucopyranosyl-(1->6)-2-deoxy-2-[[(3R)-3-hydroxytetradecanoyl]amino]-1-O-phosphono-alpha-D-glucopyranose (i.e. O-deacylated alpha-Kdo-(2->4)-[alpha-Hep-(1->3)-alpha-(4-O-phospho)-Hep-(1->5)]-alpha-Kdo-(2->6)-lipid A); Escherichia coli [Mudapaka 2015]
- ADP-L-glycero-beta-D-manno-heptose + alpha-L-glycero-D-manno-heptosyl-(1->3)-((4-O-phospho)-alpha-L-glycero-D-manno-heptosyl-(1->5))-[(3-deoxy-alpha-D-manno-oct-2-ulopyranosylonate)-(2->4)]-(3-deoxy-alpha-D-manno-oct-2-ulopyranosylonate)-(2->6)-2-deoxy-2-amino-4-O-phospho-beta-D-glucopyranosyl-(1->6)-2-deoxy-2-amino-1-O-phosphono-alpha-D-glucopyranose => ADP + alpha-L-glycero-D-manno-heptosyl-(1->7)-alpha-L-glycero-D-manno-heptosyl-(1->3)-((4-O-phospho)-alpha-L-glycero-D-manno-heptosyl-(1->5))-[(3-deoxy-alpha-D-manno-oct-2-ulopyranosylonate)-(2->4)]-(3-deoxy-alpha-D-manno-oct-2-ulopyranosylonate)-(2->6)-2-deoxy-2-amino-4-O-phospho-beta-D-glucopyranosyl-(1->6)-2-deoxy-2-amino-1-O-phosphono-alpha-D-glucopyranose (i.e. O-deacylated alpha-Kdo-(2->4)-[alpha-Hep-(1->3)-alpha-(4-O-phospho)-Hep-(1->5)]-alpha-Kdo-(2->6)-lipid A); Escherichia coli [Mudapaka 2015]

KM:
- 0.0006 mM for alpha-L-glycero-D-manno-heptosyl-(1->3)-((4-O-phospho)-alpha-L-glycero-D-manno-heptosyl-(1->5))-[(3-deoxy-alpha-D-manno-oct-2-ulopyranosylonate)-(2->4)]-(3-deoxy-alpha-D-manno-oct-2-ulopyranosylonate)-(2->6)-2-deoxy-2-[[(3R)-3-(hydroxy)tetradecanoyl]amino]-4-O-phospho-beta-D-glucopyranosyl-(1->6)-2-deoxy-2-[[(3R)-3-hydroxytetradecanoyl]amino]-1-O-phosphono-alpha-D-glucopyranose (37°C, 50 mM HEPES, 50 mM KCl, 10 mM MgCl2 and pH 7.5); Escherichia coli [Mudapaka 2015]
- 0.001 mM for alpha-L-glycero-D-manno-heptosyl-(1->3)-((4-O-phospho)-alpha-L-glycero-D-manno-heptosyl-(1->5))-[(3-deoxy-alpha-D-manno-oct-2-ulopyranosylonate)-(2->4)]-(3-deoxy-alpha-D-manno-oct-2-ulopyranosylonate)-(2->6)-2-deoxy-2-amino-4-O-phospho-beta-D-glucopyranosyl-(1->6)-2-deoxy-2-amino-1-O-phosphono-alpha-D-glucopyranose (37°C, 50 mM HEPES, 50 mM KCl, 10 mM MgCl2 and pH 7.5); Escherichia coli [Mudapaka 2015]
- 0.0024 mM for alpha-L-glycero-D-manno-heptosyl-(1->3)-((4-O-phospho)-alpha-L-glycero-D-manno-heptosyl-(1->5))-[(3-deoxy-alpha-D-manno-oct-2-ulopyranosylonate)-(2->4)]-(3-deoxy-alpha-D-manno-oct-2-ulopyranosylonate)-(2->6)-2-deoxy-2-[[(3R)-3-(hydroxy)tetradecanoyl]amino]-4-O-phospho-beta-D-glucopyranosyl-(1->6)-2-deoxy-2-[[(3R)-3-hydroxytetradecanoyl]amino]-1-O-phosphono-alpha-D-glucopyranose (37°C, 50 mM HEPES, 50 mM KCl, 10 mM MgCl2 and pH 7.5, 0.1% Triton X-100); Escherichia coli [Mudapaka 2015]
- 0.006 mM for alpha-L-glycero-D-manno-heptosyl-(1->3)-((4-O-phospho)-alpha-L-glycero-D-manno-heptosyl-(1->5))-[(3-deoxy-alpha-D-manno-oct-2-ulopyranosylonate)-(2->4)]-(3-deoxy-alpha-D-manno-oct-2-ulopyranosylonate)-(2->6)-2-deoxy-3-O-[(3R)-3-(tetradecanoyloxy)tetradecanoyl]-2-[[(3R)-3-(dodecanoyloxy)tetradecanoyl]amino]-4-O-phospho-beta-D-glucopyranosyl-(1->6)-2-deoxy-3-O-[(3R)-3-hydroxytetradecanoyl]-2-[[(3R)-3-hydroxytetradecanoyl]amino]-1-O-phosphono-alpha-D-glucopyranose (37°C, 50 mM HEPES, 50 mM KCl, 10 mM MgCl2 and pH 7.5, 0.1% Triton X-100); Escherichia coli [Mudapaka 2015]
- 0.01 mM for alpha-L-glycero-D-manno-heptosyl-(1->3)-((4-O-phospho)-alpha-L-glycero-D-manno-heptosyl-(1->5))-[(3-deoxy-alpha-D-manno-oct-2-ulopyranosylonate)-(2->4)]-(3-deoxy-alpha-D-manno-oct-2-ulopyranosylonate)-(2->6)-2-deoxy-3-O-[(3R)-3-(tetradecanoyloxy)tetradecanoyl]-2-[[(3R)-3-(dodecanoyloxy)tetradecanoyl]amino]-4-O-phospho-beta-D-glucopyranosyl-(1->6)-2-deoxy-3-O-[(3R)-3-hydroxytetradecanoyl]-2-[[(3R)-3-hydroxytetradecanoyl]amino]-1-O-phosphono-alpha-D-glucopyranose (37°C, 50 mM HEPES, 50 mM KCl, 10 mM MgCl2 and pH 7.5); Escherichia coli [Mudapaka 2015]

kcat:
- 0.0049 s-1 for alpha-L-glycero-D-manno-heptosyl-(1->3)-((4-O-phospho)-alpha-L-glycero-D-manno-heptosyl-(1->5))-[(3-deoxy-alpha-D-manno-oct-2-ulopyranosylonate)-(2->4)]-(3-deoxy-alpha-D-manno-oct-2-ulopyranosylonate)-(2->6)-2-deoxy-3-O-[(3R)-3-(tetradecanoyloxy)tetradecanoyl]-2-[[(3R)-3-(dodecanoyloxy)tetradecanoyl]amino]-4-O-phospho-beta-D-glucopyranosyl-(1->6)-2-deoxy-3-O-[(3R)-3-hydroxytetradecanoyl]-2-[[(3R)-3-hydroxytetradecanoyl]amino]-1-O-phosphono-alpha-D-glucopyranose (37°C, 50 mM HEPES, 50 mM KCl, 10 mM MgCl2 and pH 7.5, 0.1% Triton X-100); Escherichia coli [Mudapaka 2015]
- 0.019 s-1 for alpha-L-glycero-D-manno-heptosyl-(1->3)-((4-O-phospho)-alpha-L-glycero-D-manno-heptosyl-(1->5))-[(3-deoxy-alpha-D-manno-oct-2-ulopyranosylonate)-(2->4)]-(3-deoxy-alpha-D-manno-oct-2-ulopyranosylonate)-(2->6)-2-deoxy-2-[[(3R)-3-(hydroxy)tetradecanoyl]amino]-4-O-phospho-beta-D-glucopyranosyl-(1->6)-2-deoxy-2-[[(3R)-3-hydroxytetradecanoyl]amino]-1-O-phosphono-alpha-D-glucopyranose (37°C, 50 mM HEPES, 50 mM KCl, 10 mM MgCl2 and pH 7.5, 0.1% Triton X-100); Escherichia coli [Mudapaka 2015]
- 0.028 s-1 for alpha-L-glycero-D-manno-heptosyl-(1->3)-((4-O-phospho)-alpha-L-glycero-D-manno-heptosyl-(1->5))-[(3-deoxy-alpha-D-manno-oct-2-ulopyranosylonate)-(2->4)]-(3-deoxy-alpha-D-manno-oct-2-ulopyranosylonate)-(2->6)-2-deoxy-2-[[(3R)-3-(hydroxy)tetradecanoyl]amino]-4-O-phospho-beta-D-glucopyranosyl-(1->6)-2-deoxy-2-[[(3R)-3-hydroxytetradecanoyl]amino]-1-O-phosphono-alpha-D-glucopyranose (37°C, 50 mM HEPES, 50 mM KCl, 10 mM MgCl2 and pH 7.5); Escherichia coli [Mudapaka 2015]
- 0.041 s-1 for alpha-L-glycero-D-manno-heptosyl-(1->3)-((4-O-phospho)-alpha-L-glycero-D-manno-heptosyl-(1->5))-[(3-deoxy-alpha-D-manno-oct-2-ulopyranosylonate)-(2->4)]-(3-deoxy-alpha-D-manno-oct-2-ulopyranosylonate)-(2->6)-2-deoxy-3-O-[(3R)-3-(tetradecanoyloxy)tetradecanoyl]-2-[[(3R)-3-(dodecanoyloxy)tetradecanoyl]amino]-4-O-phospho-beta-D-glucopyranosyl-(1->6)-2-deoxy-3-O-[(3R)-3-hydroxytetradecanoyl]-2-[[(3R)-3-hydroxytetradecanoyl]amino]-1-O-phosphono-alpha-D-glucopyranose (37°C, 50 mM HEPES, 50 mM KCl, 10 mM MgCl2 and pH 7.5); Escherichia coli [Mudapaka 2015]
- 0.07 s-1 for alpha-L-glycero-D-manno-heptosyl-(1->3)-((4-O-phospho)-alpha-L-glycero-D-manno-heptosyl-(1->5))-[(3-deoxy-alpha-D-manno-oct-2-ulopyranosylonate)-(2->4)]-(3-deoxy-alpha-D-manno-oct-2-ulopyranosylonate)-(2->6)-2-deoxy-2-amino-4-O-phospho-beta-D-glucopyranosyl-(1->6)-2-deoxy-2-amino-1-O-phosphono-alpha-D-glucopyranose (37°C, 50 mM HEPES, 50 mM KCl, 10 mM MgCl2 and pH 7.5); Escherichia coli [Mudapaka 2015]

kcat/KM:
- 4.1 mM-1 s-1 for alpha-L-glycero-D-manno-heptosyl-(1->3)-((4-O-phospho)-alpha-L-glycero-D-manno-heptosyl-(1->5))-[(3-deoxy-alpha-D-manno-oct-2-ulopyranosylonate)-(2->4)]-(3-deoxy-alpha-D-manno-oct-2-ulopyranosylonate)-(2->6)-2-deoxy-3-O-[(3R)-3-(tetradecanoyloxy)tetradecanoyl]-2-[[(3R)-3-(dodecanoyloxy)tetradecanoyl]amino]-4-O-phospho-beta-D-glucopyranosyl-(1->6)-2-deoxy-3-O-[(3R)-3-hydroxytetradecanoyl]-2-[[(3R)-3-hydroxytetradecanoyl]amino]-1-O-phosphono-alpha-D-glucopyranose (37°C, 50 mM HEPES, 50 mM KCl, 10 mM MgCl2 and pH 7.5); Escherichia coli [Mudapaka 2015]
- 4.6 mM-1 s-1 for alpha-L-glycero-D-manno-heptosyl-(1->3)-((4-O-phospho)-alpha-L-glycero-D-manno-heptosyl-(1->5))-[(3-deoxy-alpha-D-manno-oct-2-ulopyranosylonate)-(2->4)]-(3-deoxy-alpha-D-manno-oct-2-ulopyranosylonate)-(2->6)-2-deoxy-2-[[(3R)-3-(hydroxy)tetradecanoyl]amino]-4-O-phospho-beta-D-glucopyranosyl-(1->6)-2-deoxy-2-[[(3R)-3-hydroxytetradecanoyl]amino]-1-O-phosphono-alpha-D-glucopyranose (37°C, 50 mM HEPES, 50 mM KCl, 10 mM MgCl2 and pH 7.5); Escherichia coli [Mudapaka 2015]
- 6.7 mM-1 s-1 for alpha-L-glycero-D-manno-heptosyl-(1->3)-((4-O-phospho)-alpha-L-glycero-D-manno-heptosyl-(1->5))-[(3-deoxy-alpha-D-manno-oct-2-ulopyranosylonate)-(2->4)]-(3-deoxy-alpha-D-manno-oct-2-ulopyranosylonate)-(2->6)-2-deoxy-2-amino-4-O-phospho-beta-D-glucopyranosyl-(1->6)-2-deoxy-2-amino-1-O-phosphono-alpha-D-glucopyranose (37°C, 50 mM HEPES, 50 mM KCl, 10 mM MgCl2 and pH 7.5); Escherichia coli [Mudapaka 2015]
- 7.9 mM-1 s-1 for alpha-L-glycero-D-manno-heptosyl-(1->3)-((4-O-phospho)-alpha-L-glycero-D-manno-heptosyl-(1->5))-[(3-deoxy-alpha-D-manno-oct-2-ulopyranosylonate)-(2->4)]-(3-deoxy-alpha-D-manno-oct-2-ulopyranosylonate)-(2->6)-2-deoxy-2-[[(3R)-3-(hydroxy)tetradecanoyl]amino]-4-O-phospho-beta-D-glucopyranosyl-(1->6)-2-deoxy-2-[[(3R)-3-hydroxytetradecanoyl]amino]-1-O-phosphono-alpha-D-glucopyranose (37°C, 50 mM HEPES, 50 mM KCl, 10 mM MgCl2 and pH 7.5, 0.1% Triton X-100); Escherichia coli [Mudapaka 2015]
- 8.3 mM-1 s-1 for alpha-L-glycero-D-manno-heptosyl-(1->3)-((4-O-phospho)-alpha-L-glycero-D-manno-heptosyl-(1->5))-[(3-deoxy-alpha-D-manno-oct-2-ulopyranosylonate)-(2->4)]-(3-deoxy-alpha-D-manno-oct-2-ulopyranosylonate)-(2->6)-2-deoxy-3-O-[(3R)-3-(tetradecanoyloxy)tetradecanoyl]-2-[[(3R)-3-(dodecanoyloxy)tetradecanoyl]amino]-4-O-phospho-beta-D-glucopyranosyl-(1->6)-2-deoxy-3-O-[(3R)-3-hydroxytetradecanoyl]-2-[[(3R)-3-hydroxytetradecanoyl]amino]-1-O-phosphono-alpha-D-glucopyranose (37°C, 50 mM HEPES, 50 mM KCl, 10 mM MgCl2 and pH 7.5, 0.1% Triton X-100); Escherichia coli [Mudapaka 2015]

Enzyme: EC 2.4.99.25: lipopolysaccharide heptosyltransferase III.
MetaCyc pathways: lipid A-core biosynthesis (E. coli K-12); lipid A-core biosynthesis (Salmonella)
Protein:
- waaQ (P25742); Escherichia coli [Mudapaka 2015]
Names used:
- HepIII; Escherichia coli [Mudapaka 2015]
- rfaQ; Escherichia coli [Mudapaka 2015]
- WaaQ; Escherichia coli [Mudapaka 2015]

References:
[Mudapaka 2015] Mudapaka, J.; Taylor, E.A. Cloning and characterization of the Escherichia coli heptosyltransferase III Exploring substrate specificity in lipopolysaccharide core biosynthesis (2015), FEBS Lett., 589, 1423-1429 .